Pathway figure: Schematic illustrating the signaling pathways for TGFB1-induced down-regulation of VE-cadherin and the inhibition of cell invasion in human trophoblast cells
Paper: Transforming Growth Factor-β1 Inhibits Trophoblast Cell Invasion by Inducing Snail-mediated Down-regulation of Vascular Endothelial-cadherin Protein. Jung-Chien Cheng, et al. J Biol Chem. 2013 Nov 15;288(46):33181-33192. PMC3829165, F9
Possible Homo sapiens genes, matched automatically to the figure's text: SMAD2, SMAD3, SMAD4, CDH5

Caption: A schematic illustrating the signaling pathways for TGF-β1-induced down-regulation of VE-cadherin and the inhibition of cell invasion in human trophoblast cells. TGF-β1 treatment resulted in the activation of Smad2 and Smad3, which up-regulated the expression of Snail and Slug. The Smad2-dependent pathway is more involved in TGF-β1-induced up-regulation of Snail that Slug (thick versus thin arrow). In contrast, TGF-β1-induced up-regulation of Slug is primarily mediated by the Smad3-dependent pathway. Up-regulated Snail but not Slug subsequently binds to the E-box on the human VE-cadherin promoter and contributes to the TGF-β1-induced down-regulation of VE-cadherin and the inhibition of trophoblast cell invasion.
